C5-Branched dibasic acid metabolism in Streptomyces coelicolor A3(2)
Subsystem of Sco-GEM, a genome-scale metabolic model of Streptomyces coelicolor A3(2). It holds 1 reaction and 1 gene.
The model file names no subsystems; reactions are grouped by the subsystem or pathway that their identifiers have in BiGG, VMH, KEGG or MetaCyc, so a group may be only a fragment of its pathway.

1. succinyl-CoA:itaconate CoA transferase (SUCOAICT), EC 2.8.3.22, 2.8.3.20
   itaconate + Succinyl-CoA -> itaconyl-CoA + Succinate  (cytoplasm)
   Genes: G_SCO3130
   KEGG R02407; MetaNetX MNXR107488